Drug group: Bisacodyl
KEGG drug group DG00069

Class:
* Gastrointestinal agent
* DG01770  Laxative

Members:
* D00245  Bisacodyl (JP19/USP/INN)  <JP>
* D03129  Bisacodyl tannex (USAN)

Comment:
* ATC code: A06AB02 A06AG02
